# ferredoxin---nitrate reductase
EC 1.7.7.2
Class: Oxidoreductases > Acting on other nitrogenous compounds as donors > With an iron-sulfur protein as acceptor
Systematic name: nitrite:ferredoxin oxidoreductase
Also called: assimilatory nitrate reductase (ambiguous); nitrate (ferredoxin) reductase; assimilatory ferredoxin-nitrate reductase

Reaction:
- nitrite + H2O + 2 oxidized ferredoxin = nitrate + 2 reduced ferredoxin + 2 H+

Reactions in KEGG:
- Nitrite + H2O + 2 Oxidized ferredoxin <=> Nitrate + 2 Reduced ferredoxin (R00791)

Substrates:
- nitrite; H2O; oxidized ferredoxin

Products:
- nitrate; reduced ferredoxin; H+

Pathways:
- Nitrogen metabolism (map00910)
- Metabolic pathways (map01100)
- Microbial metabolism in diverse environments (map01120)
- Nitrogen cycle (map01310)

Comment:
- A molybdenum-iron-sulfur protein.

Orthologs:
- ferredoxin-nitrate reductase (narB, K00367)

History:
- EC 1.7.7.2 created 1986

References:
- Mikami B and Ida S. Purification and properties of ferrodoxin-nitrate reductase from the cyanobacterium Plectonema borganum. Biochim Biophys Acta 791:294-304 (1984)
